# PIK3CA
Organism: Homo sapiens
Identifier: P42336
Protein name: Phosphatidylinositol 4,5-bisphosphate 3-kinase catalytic subunit alpha isoform

Regulation collected from pathway and interaction resources:
PIK3R1 (Phosphatidylinositol 3-kinase regulatory subunit alpha) activates PIK3CA [BioGRID, Cui2007, DIP, HINT, HPRD, InnateDB, IntAct, Lit-BM-17, NetPath, SIGNOR, SPIKE, Wang; PMID 15932879, 19805105, 20018188, 7929193, 9235916, 20713702, 25253337, 11526404, 12147247, 14729945, 16043515, 16135792, 18079394, 19574958, 22402981, 23643389, 23726034, 24900786, 25105564, 25589927, 26475863, 26496610, 26774655, 27563400, 28129991, 28433539, 29109464, 30704096, 34591612, 34591642, 34725156, 34831026, 35271311, 35500094, 36095215, 36343266, 37225977, 37399505, 37585458, 37623743, 37916956, 38060450, 38477582, 38582077, 15377662, 19117013, 11313862, 11733063, 8596638, 9113989, 14665640]
IRS1 (Insulin receptor substrate 1) activates PIK3CA [ACSN, Adhesome, CA1, Cui2007, HINT, IntAct, KEGG, SIGNOR, SPIKE, Wang; PMID 10826997, 12175651, 12444011, 12767520, 16931767, 19030972, 21540285, 10592173, 11313948, 1380456, 1381348, 16150444, 16354680, 23643389, 9374521, 9624169, 34591612, 34591642, 20966354]
HRAS (GTPase HRas) activates PIK3CA [ACSN, Adhesome, BioGRID, HINT, HPRD, InnateDB, KEGG-MEDICUS, Lit-BM-17, NetPath, SIGNOR, Wang; PMID 9069260, 10592173, 10783161, 14724584, 17540175, 24412244, 8665852, 9113989, 9150145, 9931431, 8052307, 11313862]
FOXO3 (Forkhead box protein O3) activates PIK3CA [ACSN, SPIKE; PMID 10783894, 11094066, 11154281, 11994454, 15509806, 16288288, 17646672, 18644865, 20673124]
PIK3R3 (Phosphatidylinositol 3-kinase regulatory subunit gamma) activates PIK3CA [HINT, HPRD, IntAct, Lit-BM-17, NetPath, SIGNOR, Wang; PMID 22402981, 26496610, 33961781, 34591612, 34591642, 9415396, 25814554, 11733063, 8596638]
CBL (E3 ubiquitin-protein ligase CBL) inhibits (majority of sources) or activates PIK3CA [ACSN, Adhesome, Wang; PMID 10514377, 17635922, 19380743, 7629144, 8621719, 8641358, 9119889]
GAB1 (GRB2-associated-binding protein 1) activates (majority of sources) or inhibits PIK3CA [Adhesome, CA1, CancerCellMap, Cui2007, KEGG-MEDICUS, NetPath, SIGNOR, Wang; PMID 10194437, 10592173, 11278704, 8596638, 11043767]
ITGB4 (Integrin beta-4) activates PIK3CA [CancerCellMap, NetPath, SIGNOR, Wang; PMID 11733063, 12867433, 7721947, 8143784, 9428518]
NRAS (GTPase NRas) activates PIK3CA [CA1, Cui2007, HINT, HPRD, KEGG-MEDICUS, SIGNOR, Wang; PMID 7820549, 8052307, 9150145, 8665852, 21779497]
PTEN (Phosphatidylinositol 3,4,5-trisphosphate 3-phosphatase and dual-specificity protein phosphatase PTEN) inhibits PIK3CA [ACSN, Cui2007, Wang; PMID 10648629, 12040186, 15584861, 16288286, 17218262]
ERBB3 (Receptor tyrosine-protein kinase erbB-3) activates PIK3CA [ACSN, HINT, IntAct, SIGNOR, Wang; PMID 17496910, 19411071, 34591642, 16729043]
IRS2 (Insulin receptor substrate 2) activates PIK3CA [CA1, Cui2007, HINT, HPRD, SIGNOR, SPIKE, Wang; PMID 9374521, 34591642, 9113989, 22810696]
SRC (Proto-oncogene tyrosine-protein kinase Src) activates PIK3CA [Adhesome, SPIKE, Wang; PMID 10592173, 10830300, 17275257, 12750372]
CBLB (E3 ubiquitin-protein ligase CBL-B) inhibits PIK3CA [ACSN, CA1, Cui2007, KEGG-MEDICUS, Wang; PMID 10514377, 17635922, 11087752]
EGFR (Epidermal growth factor receptor) activates PIK3CA [ACSN, BioGRID, Cui2007, HINT, KEGG, KEGG-MEDICUS, Wang; PMID 17496910, 1845983, 8561895]
PTK2 (Focal adhesion kinase 1) activates PIK3CA [Adhesome, Cui2007, Wang; PMID 10592173, 11119718, 7537275]
CBLC (E3 ubiquitin-protein ligase CBL-C) activates PIK3CA [ACSN, Wang; PMID 10514377, 17635922]
ERBB2 (Receptor tyrosine-protein kinase erbB-2) activates PIK3CA [ACSN, CA1, Cui2007, KEGG, Wang; PMID 17496910, 8026468]
ERBB4 (Receptor tyrosine-protein kinase erbB-4) activates PIK3CA [ACSN, KEGG-MEDICUS, SIGNOR, Wang; PMID 17496910, 16729043]
GNG2 (Guanine nucleotide-binding protein G(I)/G(S)/G(O) subunit gamma-2) activates PIK3CA [SIGNOR, Wang; PMID 16537363, 17419683]
GNG3 (Guanine nucleotide-binding protein G(I)/G(S)/G(O) subunit gamma-3) activates PIK3CA [SIGNOR, Wang; PMID 16537363, 17419683]
GNGT1 (Guanine nucleotide-binding protein G(T) subunit gamma-T1) activates PIK3CA [SIGNOR, Wang; PMID 16537363, 17419683]
INSR (Insulin receptor) activates PIK3CA [Adhesome, KEGG, Wang; PMID 8385099, 8567177]
IRS4 (Insulin receptor substrate 4) activates PIK3CA [HINT, HPRD, Wang; PMID 11912194, 33961781]
KIT (Mast/stem cell growth factor receptor Kit) activates PIK3CA [ACSN, KEGG-MEDICUS, NetPath, Wang; PMID 17496910, 7520444]
LCK (Tyrosine-protein kinase Lck) acts on PIK3CA [BioGRID, HPRD, PhosphoPoint, Wang; PMID 14583609, 8020561]
PDGFRB (Platelet-derived growth factor receptor beta) activates PIK3CA [ACSN, HPRD, KEGG-MEDICUS, PhosphoPoint, Wang; PMID 17496910, 8702949]
PTPN11 (Tyrosine-protein phosphatase non-receptor type 11) activates PIK3CA [Adhesome, CA1, Cui2007, Wang; PMID 10386953, 7522233]
RAC1 (Ras-related C3 botulinum toxin substrate 1) activates PIK3CA [Adhesome, Cui2007, Wang; PMID 10592173, 9148763]
SYK (Tyrosine-protein kinase SYK) activates PIK3CA [Adhesome, KEGG-MEDICUS, Wang; PMID 10592173, 9720763]
VAV1 (Proto-oncogene vav) activates PIK3CA [Adhesome, Wang; PMID 11094073, 9891995]
ADAM12 (Disintegrin and metalloproteinase domain-containing protein 12) activates PIK3CA [Adhesome, Wang; PMID 11313349]
AFAP1L2 (Actin filament-associated protein 1-like 2) activates PIK3CA [SIGNOR; PMID 19060924]
BCAR1 (Breast cancer anti-estrogen resistance protein 1) activates PIK3CA [Adhesome, Wang; PMID 10799562]
BCAR3 (Breast cancer anti-estrogen resistance protein 3) activates PIK3CA [Adhesome, Wang; PMID 15671247]
CRK (Adapter molecule crk) activates PIK3CA [Adhesome, Wang; PMID 19380743]
CTNNB1 (Catenin beta-1) activates PIK3CA [InnateDB, NetPath, Wang; PMID 16219695]
DAB2IP (Disabled homolog 2-interacting protein) inhibits PIK3CA [SIGNOR; PMID 27858941]
EGF (Pro-epidermal growth factor) activates PIK3CA [ACSN, Wang; PMID 17496910]
EPHA2 (Ephrin type-A receptor 2) activates PIK3CA [ACSN, Wang; PMID 17496910]
EPHB1 (Ephrin type-B receptor 1) activates PIK3CA [ACSN, Wang; PMID 17496910]
EPHB2 (Ephrin type-B receptor 2) activates PIK3CA [ACSN, Wang; PMID 17496910]
FGFR1 (Fibroblast growth factor receptor 1) activates PIK3CA [ACSN, KEGG-MEDICUS, Wang; PMID 17496910]
FGFR2 (Fibroblast growth factor receptor 2) activates PIK3CA [ACSN, KEGG-MEDICUS, Wang; PMID 17496910]
FGFR3 (Fibroblast growth factor receptor 3) activates PIK3CA [ACSN, KEGG-MEDICUS, Wang; PMID 17496910]
FGFR4 (Fibroblast growth factor receptor 4) activates PIK3CA [ACSN, KEGG-MEDICUS, Wang; PMID 17496910]
FLT1 (Vascular endothelial growth factor receptor 1) activates PIK3CA [ACSN, Wang; PMID 17496910]
FLT3 (Receptor-type tyrosine-protein kinase FLT3) activates PIK3CA [ACSN, Wang; PMID 17496910]
FLT4 (Vascular endothelial growth factor receptor 3) activates PIK3CA [ACSN, Wang; PMID 17496910]
FYN (Tyrosine-protein kinase Fyn) activates PIK3CA [Adhesome, KEGG-MEDICUS, Wang; PMID 1334406]
GAB2 (GRB2-associated-binding protein 2) activates PIK3CA [SIGNOR, Wang; PMID 24737791]
GNA11 (Guanine nucleotide-binding protein subunit alpha-11) inhibits (majority of sources) or activates PIK3CA [SPIKE, Wang; PMID 15313914]
GNAQ (Guanine nucleotide-binding protein G(q) subunit alpha) inhibits PIK3CA [HPRD, Wang; PMID 12704201]
GNB1 (Guanine nucleotide-binding protein G(I)/G(S)/G(T) subunit beta-1) activates PIK3CA [Cui2007, SIGNOR, Wang; PMID 16537363]
GNB2 (Guanine nucleotide-binding protein G(I)/G(S)/G(T) subunit beta-2) activates PIK3CA [CA1, Wang; PMID 8156600]
GNB3 (Guanine nucleotide-binding protein G(I)/G(S)/G(T) subunit beta-3) activates PIK3CA [SIGNOR, Wang; PMID 14668344]
GNG12 (Guanine nucleotide-binding protein G(I)/G(S)/G(O) subunit gamma-12) activates PIK3CA [SIGNOR, Wang; PMID 16293724]
GRB10 (Growth factor receptor-bound protein 10) activates PIK3CA [CA1, Cui2007, Wang; PMID 12783867]
HBEGF (Proheparin-binding EGF-like growth factor) activates PIK3CA [ACSN, Wang; PMID 17496910]
IGF1R (Insulin-like growth factor 1 receptor) activates PIK3CA [ACSN, Cui2007, KEGG-MEDICUS, Wang; PMID 17496910]
IL3 (Interleukin-3) activates PIK3CA [HPRD, Wang; PMID 9113989]
KRAS (GTPase KRas) activates PIK3CA [KEGG-MEDICUS, SIGNOR, Wang; PMID 21779497]
LAT (Linker for activation of T-cells family member 1) activates PIK3CA [SIGNOR, Wang; PMID 11368773]
LYN (Tyrosine-protein kinase Lyn) activates PIK3CA [Adhesome, KEGG-MEDICUS, Wang; PMID 10318860]
MAP4K4 (Mitogen-activated protein kinase kinase kinase kinase 4) inhibits PIK3CA [SIGNOR; PMID 38060450]
MET (Hepatocyte growth factor receptor) activates PIK3CA [ACSN, KEGG, Wang; PMID 17496910]
MRAS (Ras-related protein M-Ras) activates PIK3CA [HPRD, Wang; PMID 10803462]
NTRK1 (High affinity nerve growth factor receptor) activates (majority of sources) or inhibits PIK3CA [CA1, Cui2007, Wang; PMID 8226808]
PDGFRA (Platelet-derived growth factor receptor alpha) activates PIK3CA [ACSN, Cui2007, KEGG-MEDICUS, Wang; PMID 17496910]
PDPK1 (3-phosphoinositide-dependent protein kinase 1) activates PIK3CA [Adhesome, Wang; PMID 10592173]
PIK3AP1 (Phosphoinositide 3-kinase adapter protein 1) activates PIK3CA [SIGNOR, Wang; PMID 22187458]
PRKCD (Protein kinase C delta type) acts on PIK3CA [HPRD, PhosphoPoint; PMID 11676480]
PTK2B (Protein-tyrosine kinase 2-beta) activates PIK3CA [Adhesome; PMID 11472358]
RPS6KB1 (Ribosomal protein S6 kinase beta-1) activates PIK3CA [HPRD, Wang; PMID 11279232]
SHC1 (SHC-transforming protein 1) activates PIK3CA [Adhesome, CA1, Cui2007, Wang; PMID 7537361]
STK3 (Serine/threonine-protein kinase 3) inhibits PIK3CA [SIGNOR; PMID 38060450]
STK4 (Serine/threonine-protein kinase 4) inhibits PIK3CA [SIGNOR; PMID 38060450]
TNS1 (Tensin-1) activates PIK3CA [Adhesome, Wang; PMID 8798552]
TRAF6 (TNF receptor-associated factor 6) activates PIK3CA [SIGNOR, Wang; PMID 29729098]
Signalling regulators without a cited paper, each activates PIK3CA: ACTA1, ACTN1, ACTN2, ACTN3, ACTN4, AFDN, AGT, AGTR2, ANGPT1, ARF1, BDNF, CAPN1, CD151, CD19, CD2, CD80, CD86, CDC42, CDH1, CDH2, COL1A1, CRKL, CSF2RB, CSK, CTNNA1, CTNND1, CXCL12, CXCR4, EFNB1, EFNB2, EPHB4, F11R, FCER1A, FCER1G, FCGR3A, FCGR3B, FES, FGF1, FGF10, FGF11, FGF12, FGF13, FGF14, FGF16, FGF17, FGF18, FGF19, FGF2, FGF20, FGF21, FGF22, FGF23, FGF3, FGF4, FGF5, FGF6, FGF7, FGF8, FGF9, FGR, FN1, FRS2, GDNF, GFRA1, GH1, GNB4, GNB5, GNG10, GNG11, GNG13, GNG4, GNG5, GNG7, GNG8, GNGT2, HCK, HGF, ICOS, IFNG, IFNGR1, IGF1, IL10, IL12B, IL12RB1, IL23A, IL23R, IL2RG, IL3RA, IL4, IL4R, IL5, IL5RA, IL7R, INS, INSRR, ITGA6, ITGAV, ITGB1, ITGB3, JAK2, JUP, KIRREL1, KITLG, LAMA1, LAMA2, LAMA3, LAMA4, LAMA5, LAMB1, LAMB2, LAMB3, LAMB4, LAMC1, LAMC2, LAMC3, MAP2K1, MAP2K2, MPL, MS4A2, NECTIN3, NGF, NPHS1, NRG1, NRG2, NTF3, NTN1, PDGFA, PDGFB, PDGFC, PDGFD, PGF, PGR, PXN, RAP1A, RAP1B, RET, RHOA, RRAS, RRAS2, S1PR1, SDC2, SHB, SHC3, SOS1, TEK, TGFB1, THPO, TLN1, TNFSF10, TYK2, UNC5B, VAV2, VCL, VEGFA, VEGFC, VEGFD, YWHAZ, ZAP70, ZYX [Wang]; ACVRL1, ALK [KEGG]; ARRB1, CFB, GHR, HCST, ITGA1, JAK1, KDR, NGFR, NR3C1, PLCG1, RAPGEF5 [Cui2007, Wang]; CBL+CRK+CRKL, CHRNA7, CHRNA9, PAQR5, PAQR7, PAQR8, PGR+SRC, TRAF3, TRAF5 [KEGG-MEDICUS]; CD28, DAB1, GNAI2, GNAI3 [KEGG-MEDICUS, Wang]; GNAI1 [Cui2007, KEGG-MEDICUS, Wang]
Signalling regulators without a cited paper, each inhibits PIK3CA: CDKN2A [Cui2007, Wang]; NHERF1, NHERF2, PTPN1, PTPN6 [Wang]
FOXO3 (Forkhead box protein O3) induces transcription of PIK3CA [ARACNe-GTEx, ExTRI, TFactS, TFe, TRRUST, DoRothEA confidence A; PMID 18644865, 19299143]
TP53 (Cellular tumor antigen p53) represses transcription of PIK3CA [ExTRI, RegNetwork, TFactS, TRED, DoRothEA confidence D; PMID 18270270, 23393606]
AR (Androgen receptor) regulates transcription of PIK3CA [HTRIdb; PMID 20610535]
FOXP3 (Forkhead box protein P3) regulates transcription of PIK3CA [HTRIdb; PMID 20554955]
HIF1A (Hypoxia-inducible factor 1-alpha) induces transcription of PIK3CA [TRRUST, DoRothEA confidence D; PMID 23060442]
SOX9 (Transcription factor SOX-9) induces transcription of PIK3CA [Pavlidis2021; PMID 21367821]
hsa-miR-148b targets the mRNA of PIK3CA [miRTarBase; PMID 23233531, 23238785, 32506974]
hsa-miR-203a-3p targets the mRNA of PIK3CA [miRTarBase, ncRDeathDB; PMID 24996183, 26617776, 38179473]
hsa-miR-124-3p targets the mRNA of PIK3CA [miRTarBase; PMID 22940133, 34747105]
hsa-miR-1-3p targets the mRNA of PIK3CA [miRTarBase, ncRDeathDB; PMID 24486107]
hsa-miR-1-5p targets the mRNA of PIK3CA [ncRDeathDB; PMID 24486107]
hsa-miR-139 targets the mRNA of PIK3CA [miRTarBase; PMID 24158791]
hsa-miR-142-5p targets the mRNA of PIK3CA [miRTarBase; PMID 35194440]
hsa-miR-218 targets the mRNA of PIK3CA [ncRDeathDB; PMID 24706111]
hsa-miR-218-1-3p targets the mRNA of PIK3CA [ncRDeathDB; PMID 24706111]
hsa-miR-218-2-3p targets the mRNA of PIK3CA [ncRDeathDB; PMID 24706111]
hsa-miR-222-3p targets the mRNA of PIK3CA [ncRDeathDB; PMID 25096647]
hsa-miR-222-5p targets the mRNA of PIK3CA [ncRDeathDB; PMID 25096647]
hsa-miR-223-3p targets the mRNA of PIK3CA [ncRDeathDB; PMID 23208072]
hsa-miR-223-5p targets the mRNA of PIK3CA [ncRDeathDB; PMID 23208072]
hsa-miR-29a-3p targets the mRNA of PIK3CA [miRTarBase; PMID 35288486]
hsa-miR-373* targets the mRNA of PIK3CA [ncRDeathDB; PMID 25591738]
hsa-miR-373-3p targets the mRNA of PIK3CA [miRTarBase, ncRDeathDB; PMID 25591738]
hsa-miR-449 targets the mRNA of PIK3CA [ncRDeathDB; PMID 25487955]
hsa-miR-451a targets the mRNA of PIK3CA [ncRDeathDB; PMID 23886157]
hsa-miR-451b targets the mRNA of PIK3CA [ncRDeathDB; PMID 23886157]
hsa-miR-490-5p targets the mRNA of PIK3CA [miRTarBase; PMID 26559013]
hsa-miR-638 targets the mRNA of PIK3CA [ncRDeathDB; PMID 21303527]
Small molecules without a cited paper, each acts on PIK3CA: 10184653, 10288191, 104741, 11167602, 11625818, 11626560, 11707110, 123631, 148124, 15951529, 16222096, 176870, 208908, 216239, 23725625, 25102847, 25227436, 2733335, 2733526, 3062316, 31703, 3385, 36314, 387447, 3902, 42611257, 44462760, 44631912, 46220502, 49846579, 5284616, 53235510, 5330286, 5394, 56649450, 5978, 60700, 60750, 60838, 60953, 6442177, 67462786, 6918289, 71496458, 71621331, 71731823, 9829523, 9915743 [CancerDrugsDB]
GAS5 acts on PIK3CA [ncRDeathDB; PMID 24789445]
Phosphorylation at Thr1061 by STK3 [SIGNOR; PMID 38060450]; MAP4K4 [SIGNOR; PMID 38060450]; STK4 [SIGNOR; PMID 38060450]
Binding partners, no direction known: APPL1 [HPRD, InnateDB; PMID 10490823]; ESR1 [InnateDB, Wang; PMID 11029009]; EZR [Adhesome, Wang; PMID 10377409]; GRB2 [Adhesome, HINT, IntAct, Wang; PMID 19380743, 7759531, 21706016, 33961781, 32814053]; NOP2 [Cui2007, Wang]; PIK3CA [HINT, NetPath; PMID 23643389, 26741947, 37623743, 38477582, 11733063, 16219695, 8596638, 8765021]; PIK3CB [NetPath, Wang; PMID 11733063, 8596638, 8765021]; PIK3CD [NetPath, Wang; PMID 11733063, 8596638, 8765021, 9113989]; PIK3CG [NetPath, Wang; PMID 11733063, 8596638, 8765021]; PIK3R2 [HINT, InnateDB, IntAct, NetPath, Wang; PMID 12147247, 22402981, 25253337, 26496610, 34591612, 34591642, 35271311, 11313862, 11733063, 8596638, 9113989]; PTPRA [Adhesome, Wang; PMID 11676480]; RASD2 [HINT, HPRD; PMID 14724584, 16757351]; SH3KBP1 [Adhesome, HPRD, Wang; PMID 10921882, 12771190]; TUBA1A [CA1, Wang; PMID 8910394]; TUBA1B [CA1, Wang; PMID 8910394]; TUBB [Cui2007, Wang]

Intercellular roles and location: adhesion, cell adhesion, intracellular, plasma membrane, receptor
SIGNOR pathways: AMPK Signaling; Colorectal Carcinoma; EGFR Signaling; GPCR_CRC; Glioblastoma Multiforme; Luminal Breast Cancer; MTOR Signaling; Malignant Melanoma; Prostate Cancer; Rhabdomyosarcoma
NetPath pathways: Alpha6 Beta4 Integrin; Epidermal growth factor receptor (EGFR); Gastrin; Interleukin-2 (IL-2); Interleukin-4 (IL-4); Kit Receptor; Prolactin; Thymic stromal lymphopoietin (TSLP); Thyroid-stimulating hormone (TSH); Transforming growth factor beta (TGF-beta) receptor